Pathway figure: Primary (A) and secondary (B) metabolite biosynthesis pathways showing relative metabolite contents of wheat seedlings cultivated under different PPFD conditions
Paper: Comparative analysis of primary and secondary metabolites in wheat seedlings (Triticum aestivum L.) cultivated under varying photosynthetic photon flux densities and growth periods. Ye Jin Kim, et al. J Sci Food Agric. 2025 Jun 13;105(13). PMC12439088, F4
Text mining of the figure suggests these Homo sapiens genes: INPP5E

Caption: Primary (A) and secondary (B) metabolite biosynthesis pathways showing relative metabolite contents of wheat seedlings cultivated under different PPFD conditions. The metabolic pathway was adapted from the Triticum aestivum (bread wheat) KEGG pathway database. The colored squares (blue to red) indicate UV scaling values averaged for each metabolite. *P < 0.05 and #FDR < 0.05. KEGG, Kyoto Encyclopedia of Genes and Genomes; PCA, principal component analysis; PPFD, photosynthetic photon flux density
